KLHL15
Type: protein
Organism: Homo sapiens
Identifier: Q96M94
Protein name: Kelch-like protein 15

Targets:
1. KLHL15 up-regulates the activity of Cullin 3-RBX1-Skp1 (complex) by binding. PMID 27561354, PMID 23135275
2. KLHL15 destabilizes PPP2R5B by binding. PMID 23135275
3. KLHL15 destabilizes RBBP8 by binding. PMID 27561354